Glycolate oxidase subunit glcE (glcE, PA5354)

Organism: Pseudomonas aeruginosa PAO1
General function: Involved in catalytic activity
Specific function: Specific function unknown

Pathways:
Glyoxylate and dicarboxylate metabolism (pae00630)

Reactions:
Glycolic acid + an oxidized electron-transfer flavoprotein? => Reduced acceptor + Glyoxylic acid
2 Glycolic acid + 2 an oxidized electron-transfer flavoprotein? => 2 Reduced acceptor + 2 Glyoxylic acid
an (S)-2-hydroxyacid + oxygen => hydrogen peroxide + a 2-oxo carboxylate
Acceptor + glycolate => Donor-H2 + glyoxylate

Metabolites:
2-Demethylmenaquinol 8; 2-Demethylmenaquinone 8; Glycolate; Glycolic acid; Glyoxylic acid; Hydrogen peroxide; Menaquinol 8; Oxygen; Ubiquinol-8; Ubiquinone-8

Gene Ontology:
Function: adenyl nucleotide binding; binding; catalytic activity; FAD or FADH2 binding; nucleoside binding; oxidoreductase activity; purine nucleoside binding